Possible Homo sapiens genes, matched automatically to the figure's text: CDH2, CCND1, MMP7, MMP9, MMP2, MMP14, CDH1
Possible Mus musculus genes, matched automatically to the figure's text: Cdh2, ras, Ccnd1, Mmp7, Mmp9, Mmp2, Mmp14, Cdh1

Caption: Increased expression of N-cadherin stabilizes certain growth factor receptors (e.g., FGFR) to activate their downstream signaling pathways including MAPK/Erk and PI3K/Akt pathways through interacting with their extracellular domains in thyroid cancer cells. The activation of MAPK/Erk and PI3K/Akt cascades upregulates the EMT regulatory factors such as Twist, Snail and Slug. These transcription factors then promotes the process of EMT through transcriptionally regulating the EMT-associated markers such as E-cadherin, Vimentin and N-cadherin and MMPs production. Newly synthesized N-cadherin is subsequently translocated to cellular membrane where it plays a tumor-promoting function through interacting with some growth factor receptors. In addition, N-cadherinalso promotes cell cycle progression through modulating p16/Rb pathway via Erk-dependent or –independent mechanisms.
Paper: N-cadherin promotes thyroid tumorigenesis through modulating major signaling pathways. Chenxing Da, et al. Oncotarget. 2017 Jan 31;8(5):8131-8142. PMC5352388, F7
Pathway figure: N-cadherin promotes thyroid tumorigenesis through modulating major signaling pathways
